reductive TCA cycle I in Acinetobacter baylyi ADP1
Subsystem of OptFlux repository model iAbaylyiV4, a genome-scale metabolic model of Acinetobacter baylyi ADP1. It holds 1 reaction and 2 genes.
The model file names no subsystems; reactions are grouped by the subsystem or pathway that their identifiers have in BiGG, VMH, KEGG or MetaCyc, so a group may be only a fragment of its pathway.

1. succinate--coa ligase (adp-forming)
   phosphate + succinyl-coa + adp <=> succinate + CoA + atp  (cytosol)
   Genes: sucC [ACIAD2873] and sucD [ACIAD2872]